Antitumor immunity effect of the cGAS-STING pathway
Comprehensive elaboration of the cGAS-STING signaling axis in cancer development and immunotherapy. Juyan Zheng, et al. Mol Cancer. 2020;19:133. PMC7450153, Fig. 2

The antitumor immunity effect of the cGAS-STING pathway. DNA damage leads to the formation of dsDNA in tumor cells, upon its stimulation, STING signaling is activated and promotes the release of Type I IFN, which is crucial for DC maturation. STING signaling activation in DCs is the core step of the whole cancer-immunity cycle, which can be initiated through engulfment of dying/damaged tumor cells, exosome transfer and cGAMP gap junctions. Then DCs migrate towards the tumor-draining lymph node and cross-prime tumor specific CD8+ T cells with the help of Type I IFNs. Finally, T cells undergo clonal expansion and traffic through the blood vessel to conduct tumor killing
